Candidate Homo sapiens genes, from OCR of the figure and alias matching: TBK1, CGAS, IRF3, IL6

Caption: Mechanisms of cGAS-STING pathway activation, Chinese medicine inhibits or activates cGAS-STING signaling pathway to treat various diseases. Created with BioRender.com
Paper: Progress of cGAS-STING signaling pathway-based modulation of immune response by traditional Chinese medicine in clinical diseases. Hui Zhi, et al. Front Immunol. 2024;15(NA). PMC11683013, F2
Pathway figure: CGAS-STING pathway activation, Chinese medicine inhibits or activates cGAS-STING signaling pathway to treat various diseases
